LutR regulon
Bacillus halodurans C-125, RegPrecise 3

Biological process: Lactate utilization
Effector: L-lactate
Regulator family: GntR/Others
Regulator locus tag: BH1835
Regulog: LutR - Bacillales
Regulator type: Transcription factor
Regulation mode: repressor
Size: 4 genes in 1 operons
Method: comparative genomics reconstruction; positions are relative to the first gene's start codon

Regulated operons:
Operon lutP-lutA-lutB-lutC
  Site: TAAGTCATCTGATGACCTA at -54 (score 6.2)
  lutP (BH1831): L-lactate permease
  lutA (BH1832): Predicted L-lactate dehydrogenase, Fe-S oxidoreductase subunit
  lutB (BH1833): Predicted L-lactate dehydrogenase, Iron-sulfur cluster-binding subunit
  lutC (BH1834): Predicted L-lactate dehydrogenase, hypothetical protein subunit
